HER2 (SGD:S000004907)
GO-CAM causal activity model. Organism: Saccharomyces cerevisiae S288C.

Annotated activities:
- HER2 has glutaminyl-tRNA synthase (glutamine-hydrolyzing) activity [direct assay: PMID 19417106]
- HER2 acts in endoplasmic reticulum organization [genetic interaction: PMID 18667535]
Other statements:
- HER2 (located in mitochondrion) [direct assay: PMID 19417106]
- HER2 (located in mitochondrion) [high throughput direct assay: PMID 11914276]
- HER2 (located in mitochondrion) [high throughput direct assay: PMID 14562095]
- HER2 (located in mitochondrion) [high throughput direct assay: PMID 14576278]
- HER2 (located in mitochondrion) [high throughput direct assay: PMID 16823961]
- HER2 (part of glutamyl-tRNA(Gln) amidotransferase complex) [direct assay: PMID 19417106]